actinorhodin biosynthesis (MetaCyc pathway; reactions matched in BKMS-react)

1. Dihydrokalafungin dihydroquinone form + Reduced FMN + Oxygen <=> DHKred-OH + FMN + H2O
   enzyme:  (EC 1.14.14)
   note: ActVI-ORF1 catalyzes the reduction of |FRAME: CPD1A0-6104| at C-3 via two active amino acids, Glu141 and His129, and NAD(P)H to yield a secondary alcohol |CITS: [7929165]||CITS: [10091691]||CITS: [10805574]||CITS: [15498668]|. It was also discovered that the likely substrate for ActVI-ORF1 is the β-keto acid form of the bicyclic intermediate, thus indicating that the ACP is released prior to this reaction |CITS: [15645472]|.; natural substrates
   ids: KEGG R09313; MetaCyc RXN-18115
2. (S)-Chiral alcohol <=> (S)-Hemiketal
   enzyme:  (EC SPONTANEOUS);  (EC 5.5.1)
   note: Though this reaction can occur spontaneously, initial studies suggested that ActVI-ORF3 facilitates efficient ring closure |CITS: [7929165]||CITS: [10091691]||CITS: [10805574]|.   However, a more recent study introduced the possibility that this reaction could occur within the enzyme cavity of ActVI-ORF1, where His129 would activate the hydroxyl group to attack the C-15 keto-group, thus initiating cyclization and re-generating the active amino acid residues Glu141 and His129 (See |FRAME: SCO5072-MONOMER|) |CITS: [15498668]||CITS: [Taguchi2007]|.   ; natural substrates
   ids: KEGG R09307; MetaCyc RXN1A0-6312
3. 5-deoxy-dihydrokalafungin + dioxygen + FMNH2 = 22-[(1R,3S)-5,9,10-trihydroxy-1-methyl-1H,3H,4H-naphtho[2,3-c]pyran-3-yl]acetate + H2O + FMN + H+
   enzyme:  (EC 1.14.14)
   note: ActVI-ORF1 catalyzes the reduction of |FRAME: CPD1A0-6104| at C-3 via two active amino acids, Glu141 and His129, and NAD(P)H to yield a secondary alcohol |CITS: [7929165]||CITS: [10091691]||CITS: [10805574]||CITS: [15498668]|. It was also discovered that the likely substrate for ActVI-ORF1 is the β-keto acid form of the bicyclic intermediate, thus indicating that the ACP is released prior to this reaction |CITS: [15645472]|.; natural substrates
   ids: MetaCyc RXN-18114
4. THN + oxidized electron carrier = actinorhodin + reduced two electron carrier
   enzyme: no enzyme assigned
   note: This dimerization step is still speculative. It is believed that an ORF of actVA is responsible for the dimerization of actinorhodin, but it has yet to be determined as to which one it is |CITS: [7615536]|.; natural substrates, generic
   ids: MetaCyc RXN-18116
5. malonyl-CoA + holo acp domain within a [polyketide synthase] + H+ = 3,5,7,9,11,13,15-hepta-oxo-hexadecanoyl-[PKS-acp] + CO2 + coenzyme A
   enzyme:  (EC 2.3.1)
   note: Malonate starter and extender units are loaded onto the 4'-phosphopantetheine arm of the act ACP by either FabD (malonyl CoA:acyl carrier protein malonyltransferase) (|CITS: [7608065]||CITS: [10872449]||CITS: [14966533]||CITS: [9518007]|) or itself (|CITS: [9862793]||CITS: [16285746]||CITS: [16793516]|).  The first (starter) malonyl group was initially thought to be decarboxylated to an acetyl group by |FRAME: SCO5088-MONOMER| |CITS: [10519556]||CITS: [14966533]|. However,  later structural studies concluded that CLF is non-catalytic and that this decarboxylation is catalyzed by |FRAME: SCO5087-MONOMER| |CITS: [15286722]|.  The starter acetyl group is initially bound by the ACP, but is transferred to the active-site cysteine of KSα in preparation for elongation |CITS: [16793516]| |CITS: [2583128]||CITS: [2684656]|.  A second malonyl group is transferred to the ACP and then undergoes KSα-catalyzed condensation with the acetyl starter unit |CITS: [7972098]||CITS: [1527048]|.  The addition of 6 more malonyl groups results in the octaketide.; natural substrates, generic, polymer, protein
   ids: MetaCyc RXN1A0-6297
6. 9-hydroxy-3,5,7,11,13,15-hexaoxohexadecanoyl-[PKS-acp] + NADP+ = 3,5,7,9,11,13,15-hepta-oxo-hexadecanoyl-[PKS-acp] + NADPH + H+
   enzyme:  (EC 1.3.1)
   note: ActIII catalyzes the ketoreduction at C-9 of |FRAME:Actinorhodin-Intermediate-1| |CITS: [2469622]||CITS: [2395677]| |CITS: [McDaniel1993]||CITS: [8169211]||CITS: [8248802]||CITS: [15159580]||CITS: [Fu1994]||CITS: [1548634]|. Structural studies determined that KR is primed by the binding of NADPH.  Once this occurs, |FRAME: SCO5089-MONOMER| can recognize and bind the KR to the top of the NADPH.  This binding triggers a conformational change in the active site and subsequent binding of the substrate (|FRAME:Actinorhodin-Intermediate-1|) |CITS: [15159580]||CITS: [1548634]|.; natural substrates
   ids: MetaCyc RXN1A0-6303
7. 9-hydroxy-3,5,7,11,13,15-hexaoxohexadecanoyl-[PKS-acp] = (3'-hydroxy-2'-(3''-oxobutanoyl)phenyl)-3,5-dioxohexanethioate-[PKS-acp] + H2O
   enzyme:  (EC 4.2.1)
   note: ActVII catalyzes the aromatization of |FRAME:Actinorhodin-Intermediate-2| by converting the first ring carbonyl into its enolic form via two dehydrations |CITS: [McDaniel1994]|.; natural substrates
   ids: MetaCyc RXN1A0-6305
8. (S)-Hemiketal <=> (S)-DNPA + H2O
   enzyme:  (EC 4.2.1);  (EC SPONTANEOUS)
   note: This reaction can occur spontaneously.  It has been suggested that ActVI-ORF3 or ActVI-ORFA catalyze this reaction, but this has yet to be proven experimentally |CITS: [7929165]||CITS: [10091691]||CITS: [10805574]|.; natural substrates
   ids: KEGG R09308; MetaCyc RXN1A0-6314
9. (S)-DNPA + reduced two electron carrier = 5-deoxy-dihydrokalafungin + oxidized electron carrier
   enzyme: no enzyme assigned
   note: The catalyzation of this reaction by ActVI-ORF2 and ActVI-ORF4 is still speculative.  Both resembled enoyl reductases, but only disruption of actVI-ORF2 effected actinorhodin production.  Since |FRAME: CPD1A0-6111| contains a partial structure that is a known enoyl-reductase substrate, it was suggested that ActVI-ORF2 reduces the double bond between C-14 and C-15 (within the partial structure) and ActVI-ORF4 helps in the chemically favored isomerization |CITS: [7929165]||CITS: [10805574]|.  ; natural substrates, generic
   ids: MetaCyc RXN1A0-6316
10. (3'-hydroxy-2'-(3''-oxobutanoyl)phenyl)-3,5-dioxohexanethioate-[PKS-acp] = 4-(3'-acetyl-5'-hydroxy-4'-oxo-1,4'-dihydronapthalen-2'-yl)-3-oxobutanoate-[PKS-acp] + H2O
   enzyme:  (EC 4.2.1)
   note: ActIV catalyzes the formation of the second ring between C-5 and C-14 via an intramolecular aldol condensation |CITS: [McDaniel1994]|.; natural substrates
   ids: MetaCyc RXN-15199
11. 4-(3'-acetyl-5'-hydroxy-4'-oxo-1,4'-dihydronapthalen-2'-yl)-3-oxobutanoate-[PKS-acp] + H2O = 4-(3'-acetyl-5'-hydroxy-4'-oxo-1,4'-dihydronapthalen-2'-yl)-3-oxobutanoate + holo acp domain within a [polyketide synthase] + H+
   enzyme:  (EC 3.1.2)
   note: ActIV catalyzes the formation of the second ring between C-5 and C-14 via an intramolecular aldol condensation |CITS: [McDaniel1994]|.; natural substrates, generic, polymer, protein
   ids: MetaCyc RXN1A0-6307
12. 4-(3'-acetyl-5'-hydroxy-4'-oxo-1,4'-dihydronapthalen-2'-yl)-3-oxobutanoate + NADPH + H+ = (S)-4-(3'-acetyl-5'-hydroxy-4'-oxo-1,4'-dihydronapthalen-2'-yl)-3-hydroxybutanoate + NADP+
   enzyme:  (EC 1.1.1)
   note: ActVI-ORF1 catalyzes the reduction of |FRAME: CPD1A0-6104| at C-3 via two active amino acids, Glu141 and His129, and NAD(P)H to yield a secondary alcohol |CITS: [7929165]||CITS: [10091691]||CITS: [10805574]||CITS: [15498668]|. It was also discovered that the likely substrate for ActVI-ORF1 is the β-keto acid form of the bicyclic intermediate, thus indicating that the ACP is released prior to this reaction |CITS: [15645472]|.; natural substrates
   ids: MetaCyc RXN1A0-6310
Gene names in square brackets are Swiss-Prot proteins with that EC number.